Participants:
- (2-methylphenoxy)acetate: CHEBI:231612; formula C9H9O3, charge -1; SMILES Cc1ccccc1OCC(=O)[O-]
- 2-oxoglutarate [2-oxoglutarate(2−)]: CHEBI:16810; formula C5H4O5, charge -2; SMILES O=C([O-])CCC(=O)C(=O)[O-]
- O2 [dioxygen]: CHEBI:15379; formula O2, charge 0; SMILES O=O
- 2-hydroxytoluene [o-cresol]: CHEBI:28054; formula C7H8O, charge 0; SMILES Cc1ccccc1O
- glyoxylate: CHEBI:36655; formula C2HO3, charge -1; SMILES O=CC(=O)[O-]
- succinate [succinate(2−)]: CHEBI:30031; formula C4H4O4, charge -2; SMILES O=C([O-])CCC(=O)[O-]
- CO2 [carbon dioxide]: CHEBI:16526; formula CO2, charge 0; SMILES O=C=O
Reaction SMILES (left to right): CC1=C(OCC(=O)[O-])C=CC=C1.O=C([O-])CCC(=O)C(=O)[O-].O=O>>CC1=C(O)C=CC=C1.[H]C(=O)C(=O)[O-].O=C([O-])CCC(=O)[O-].O=C=O
Status: approved, chemically balanced.

These participants make up RHEA:80607: (2-methylphenoxy)acetate + 2-oxoglutarate + O2 = 2-hydroxytoluene + glyoxylate + succinate + CO2
Comment: Published in: Pieper, D.H., Reineke, W., Engesser, KH. et al. Metabolism of 2,4-dichlorophenoxyacetic acid, 4-chloro-2-methylphenoxyacetic acid and 2-methylphenoxyacetic acid by Alcaligenes eutrophus JMP 134. Arch. Microbiol. 150, 95–102 (1988). DOI:10.1007/BF00409724
